Text mining of the figure suggests these Homo sapiens genes: NOTCH3, NOTCH2, NOTCH1, NOTCH4, CSHL1

Caption: Jagged/Notch signaling pathway. Under high glucose condition, Notch receptor is firstly targeted with ligands binding to an adjacent receptor. Then the intramembrane Notch receptor (NICD) is cleaved by metalloproteinases and γ-secretase. The released NICD translocates to the nucleus and interacts with CSL to form a heteromeric complex which acts as an activator of target genes for podocyte EMT and DKD.
Paper: Molecular mechanisms involved in podocyte EMT and concomitant diabetic kidney diseases: an update. Qidi Ying, et al. Ren Fail. 2017;39(1):474-483. PMC6014344, F5
Pathway figure: Jagged/Notch signaling pathway
